Left side:
- indole-3-pyruvate imine dimer [2,5-diiminio-3,4-bis(indol-3-yl)hexanedioate]: CHEBI:133928; formula C22H18N4O4, charge 0; SMILES [NH2+]=C(C(=O)[O-])C(c1c[nH]c2ccccc12)C(C(=[NH2+])C(=O)[O-])c1c[nH]c2ccccc12
Right side:
- chromopyrrolate [chromopyrrolate(2−)]: CHEBI:133898; formula C22H13N3O4, charge -2; SMILES O=C([O-])c1[nH]c(C(=O)[O-])c(-c2c[nH]c3ccccc23)c1-c1c[nH]c2ccccc12
- NH4(+) [ammonium]: CHEBI:28938; formula H4N, charge 1; SMILES [NH4+]
- H(+) [hydron]: CHEBI:15378; formula H, charge 1; SMILES [H+]
Reaction SMILES (left to right): [NH2+]=C(C(=O)[O-])C(C1=CNC2=CC=CC=C21)C(C(=[NH2+])C(=O)[O-])C1=CNC2=C1C=CC=C2>>O=C([O-])C1=C(/C2=C/NC3=CC=CC=C32)C(/C2=C/NC3=CC=CC=C32)=C(C(=O)[O-])N1.[H][N+]([H])([H])[H].[H+]
Status: preliminary, chemically balanced.

Literature: PMID:25837855, PMID:16313168, PMID:17176066

These participants make up RHEA:51040: indole-3-pyruvate imine dimer = chromopyrrolate + NH4(+) + H(+)
Cross-references: MetaCyc RXN-18168
Comment: The compound indole-3-pyruvate imine dimer has not been definitely verified. Spontaneous reaction. RHEA:51040 part of RHEA:50920.
